Caption: Hypothetical model explaining DNA damage-associated activation of the neuronal ERK1/2 signaling pathway. In neurons, synaptic activity-induced increase of cytosolic [Ca2+] or neurotrophin-mediated activation of tyrosine receptor kinases (Trks) initiate the signaling by the kinase cascade of Raf-MKK1/2-ERK1/2. Thus, ERK1/2 is activated following its phosphorylation by MKK1/2. Conversely, its inactivation is carried out by phosphatases of phospho-ERK1/2 (PPE). The targets of activated ERK1/2 include transcriptional regulators that induce several PPEs terminating ERK1/2 signaling. DNA damage disrupts ERK inactivation by reducing transcription of PPEs (see text for details).
Paper: Neurotoxic mechanisms of DNA damage: focus on transcriptional inhibition. Michal Hetman, et al. J Neurochem. ;114(6):1537-1549. PMC2945429, F3
Pathway figure: Hypothetical model explaining DNA damage-associated activation of the neuronal ERK1/2 signaling pathway
